Summary of the Interdependence of Klotho and Nutrient Sensing Pathways in the Face of Advancing Age and Nutrient Excess, and Strategies to Reverse Age-Related Arterial Phenotypes
Mechanisms of Dysfunction in the Aging Vasculature and Role in Age-Related Disease. Anthony J. Donato, et al. Circ Res. 2018 Sep 14;123(7):825-848. PMC6207260, Figure 5

↓ represents a reduction, ↑ represents an increase, ↔ represents weak or conflicting evidence and? Represents a lack of available data for the indicated outcome. Black arrows indicate pathway and drug interactions, with arrow points indicating induction and ovals indicating inhibition. The yellow box indicates that these pathways respond in a similar direction to the interacting pathway indicated by the black lines. AICAR, aminoimidazole carboxamide ribonucleotide; AMPK, AMP-activated protein kinase; mTOR, mammalian target of rapamycin; NMN, nicotamide mononucleotide; SIRT, sirtuin; STACs, sirtuin activating compounds.

Automatic matches of the figure's words to Homo sapiens gene names (unchecked): PRKAG3, PRKAG2, PRKAB1, PRKAB2, PRKAA2, UBR5, PRKAA1, MTOR, PRKAG1, LARGE1
